INS (HGNC:6081)
Organism: Homo sapiens
Type: Gene Ontology causal activity model
Gene products: INS, INSR

Activities:
1. receptor ligand activity, enabled by INS [direct assay: PMID 29512653]
   input: INSR [PMID 29512653]